1-naphthol glucoside (cpd23994) in ModelSEED biochemistry

formula C16H18O6, charge 0, mass 306.0; SMILES OC[C@H]1O[C@@H](Oc2cccc3ccccc23)[C@H](O)[C@@H](O)[C@@H]1O; InChIKey CVAOQMBKGUKOIZ-IBEHDNSVSA-N

Synonyms: 1NAG; alpha-naphthol glucoside

MetaCyc CPD-13686

Formed in:
- 1-Naphthol + UDP-GLUCOSE => UDP + H+ + 1-naphthol glucoside (rxn23114, EC 2.4.1.35)
- UDP-glucose + 1-Naphthol => UDP + H+ + 1-naphthol glucoside (rxn37169, EC 2.4.1.35)
Consumed in:
- Malonyl-CoA + 1-naphthol glucoside <=> CoA + 1-naphthol 6'-O-malonylglucoside (rxn23113, EC 2.3.1.-)